Ligand: GDF1
Organism: Homo sapiens
Protein name: Embryonic growth/differentiation factor 1

Receptors in cell-cell communication lists:
1. ACVR1B (Activin receptor type-1B): listed by CellTalkDB, ConnectomeDB2025, Guide to Pharmacology (via LIANA), LRdb, NicheNet v1, NicheNet v2, OmniPath ligrecextra; inferred from the human pair; predicted; stimulation; PMID 32196115, 17936261
2. ACVR1B+ACVR2B: listed by CellPhoneDB (via LIANA), CellPhoneDB v5, Cellinker (via LIANA), ICELLNET (via LIANA), ICELLNET v2, LIANA consensus, OmniPath ligrecextra; Signaling by Growth differentiation factor; ligand-receptor; Cytokine: TGF; PMID 22710174, 27481709, 17287255
3. ACVR2A (Activin receptor type-2A): listed by CellTalkDB, ConnectomeDB2025, Guide to Pharmacology (via LIANA), LRdb, NicheNet v1, NicheNet v2, OmniPath ligrecextra; inferred from the human pair; predicted; stimulation; PMID 24798330, 17936261
4. ACVR2B (Activin receptor type-2B): listed by CellTalkDB, ConnectomeDB2025, Guide to Pharmacology (via LIANA), LRdb, NicheNet v1, NicheNet v2, OmniPath ligrecextra; inferred from the human pair; predicted; stimulation; PMID 32196115, 17936261
5. BMPR1A (Bone morphogenetic protein receptor type-1A): listed by Guide to Pharmacology (via LIANA), LIANA consensus, NicheNet v2, OmniPath ligrecextra, connectomeDB2020; secreted ligand; stimulation; PMID 28955827
6. BMPR2 (Bone morphogenetic protein receptor type-2): listed by Guide to Pharmacology (via LIANA), LIANA consensus, NicheNet v2, OmniPath ligrecextra, connectomeDB2020; secreted ligand; stimulation; PMID 28955827
7. ACVR1C (Activin receptor type-1C): listed by Guide to Pharmacology (via LIANA), NicheNet v1, NicheNet v2, OmniPath ligrecextra; predicted; stimulation
8. ACVR1C+ACVR2A: listed by Cellinker (via LIANA), ICELLNET (via LIANA), ICELLNET v2, LIANA consensus; Cytokine: TGF; PMID 22710174, 27481709
9. ACVR1C+ACVR2B: listed by Cellinker (via LIANA), ICELLNET (via LIANA), ICELLNET v2, LIANA consensus; Cytokine: TGF; PMID 22710174, 27481709
10. ACVR1 (Activin receptor type-1): listed by LIANA consensus, NicheNet v2, connectomeDB2020; secreted ligand; PMID 28955827
11. ACVR1B+ACVR2A: listed by ICELLNET (via LIANA), ICELLNET v2, LIANA consensus; Cytokine: TGF; PMID 22710174, 27481709
12. ACVR1B+ACVR2A+CFC1: listed by CellChatDB (via LIANA), CellChatDB v2, LIANA consensus; NODAL signalling; secreted signaling; KEGG: hsa04350; PMID 17287255
13. ACVR1B+ACVR2B+CFC1: listed by CellChatDB (via LIANA), CellChatDB v2, LIANA consensus; NODAL signalling; secreted signaling; KEGG: hsa04350; PMID 17287255
14. ACVR1C+ACVR2A+CFC1: listed by CellChatDB (via LIANA), CellChatDB v2, LIANA consensus; NODAL signalling; secreted signaling; KEGG: hsa04350; PMID 17287255
15. SMAD3 (SMAD family member 3): listed by CellTalkDB, LRdb, OmniPath ligrecextra; PMID 32196115
16. ACVR1C+ACVR2B+CFC1: listed by CellChatDB (via LIANA), CellChatDB v2; NODAL signalling; secreted signaling; KEGG: hsa04350; PMID 17287255
17. BMPR1B (Bone morphogenetic protein receptor type-1B): listed by Guide to Pharmacology (via LIANA), OmniPath ligrecextra; stimulation
18. HTR4 (5-hydroxytryptamine receptor 4): listed by CellPhoneDB (via LIANA), LIANA consensus
19. TGFBR1 (TGF-beta receptor type-1): listed by Guide to Pharmacology (via LIANA), OmniPath ligrecextra; stimulation
20. ACTR2 (Actin-related protein 2): listed by LIANA consensus
21. CFC1 (Cryptic protein): listed by NicheNet v2
22. TSKU (Tsukushi): listed by NicheNet v1; predicted